Subunit: RFXANK
Organism: Homo sapiens

Complexes listed under this subunit:
1. RFXANK, RFX5 [PDB; PDB:3v30]
2. RFXANK x2, RFX7 x2 [PDB; PDB:6mew]
3. RFX complex: RFXAP, RFXANK, RFX5 x2 [CORUM, Compleat, ComplexPortal, SIGNOR; PMID 20732328, 14755292, 18319249, 20637319; PDB:2kw3, PDB:3V30]